SRSF1: pathway-derived functional interactions
Reactome functional interaction network. Organism: Homo sapiens.

- SRSF1 acts on [catalysis, same complex, shared input] ACIN1, AQR, BCAS2, BUD13, BUD31, C9ORF78, CACTIN, CASC3, CCAR1, CCDC12, CDC40, CDC5L, CHERP, CRNKL1, CTNNBL1, CWC15, CWC22, CWC25, CWC27, DDX41, DDX42, DDX46, DHX16, DHX35, DHX38, DHX8, DNAJC8, EIF4A3, FAM32A, FAM50A, GPATCH1, GPKOW, HSPA8, ISY1, LENG1, MAGOH, MAGOHB, MFAP1, NKAP, NSRP1, NXF1, NXF2, NXT1, PHF5A, PLRG1, PNN, PPIE, PPIG, PPIL1, PPIL2, PPIL3, PPIL4, PPP1R8, PPWD1, PRCC, PRKRIP1, PRPF18, PRPF19, PRPF38A, PUF60, RBM17, RBM22, RBM5, RBM8A, RBMX2, RNF113A, RNPS1, SAP18, SDE2, SF3A1, SF3A2, SF3A3, SF3B1, SF3B2, SF3B3, SF3B4, SF3B5, SF3B6, SLU7, SMNDC1, SNIP1, SNRPA1, SNRPB2, SNRPN, SNW1, STEEP1, SYF2, TCERG1, U2SURP, UBL5, UPF3B, WBP4, WDR70, XAB2, YJU2, ZMAT2, ZNF830.
- SRSF1 acts on [catalysis, shared input] CWF19L2, GCFC2, TFIP11.
- SRSF1 acts on and is acted on by [catalysis, same complex, shared input] DHX15, PQBP1, SNRPB, SNRPD1, SNRPD2, SNRPD3, SNRPE, SNRPF, SNRPG, WBP11.
- SRSF1 is acted on by [activation, shared input] AAAS, NDC1, NUP107, NUP133, NUP153, NUP155, NUP160, NUP188, NUP205, NUP210, NUP214, NUP35, NUP37, NUP42, NUP43, NUP50, NUP54, NUP58, NUP62, NUP85, NUP88, NUP93, NUP98, POM121, POM121C, RAE1, RANBP2, SEC13, SEH1L, TPR.
- SRSF1 is acted on by [catalysis, same complex, shared input] CLP1, CPSF6, CPSF7, NUDT21, PCF11.
- SRSF1 is acted on by [expression control] E2F1, GATA1.
- SRSF1 is functionally linked, without direction, to [same complex, shared input] ALYREF, CHTOP, DDX23, DDX39A, DDX39B, DDX5, DHX9, EFTUD2, GTF2F1, GTF2F2, HTATSF1, IK, LSM2, LSM3, LSM4, LSM5, LSM6, LSM7, LSM8, LUC7L3, MTREX, NCBP1, NCBP2, PDCD7, POLDIP3, POLR2A, POLR2B, POLR2C, POLR2D, POLR2E, POLR2F, POLR2G, POLR2H, POLR2I, POLR2J, POLR2K, POLR2L, PPIH, PRP4K, PRPF3, PRPF31, PRPF4, PRPF40A, PRPF6, PRPF8, RBM25, RBM39, RBM42, RBM7, RNPC3, SARNP, SART1, SF1, SMU1, SNRNP200, SNRNP25, SNRNP27, SNRNP35, SNRNP40, SNRNP48, SNRNP70, SNRPA, SNRPC, SNU13, SRRM1, SRRM2, SRRT, SRSF2, SRSF6, SRSF7, SUGP1, THOC1, THOC2, THOC3, THOC5, THOC6, THOC7, TXNL4A, U2AF1, U2AF1L4, U2AF2, USP39, YBX1, ZC3H11A, ZCRB1, ZMAT5, ZRSR2.
- SRSF1 is functionally linked, without direction, to [same complex] CD2BP2, CPSF1, CPSF2, CPSF3, CPSF4, CSTF1, CSTF2, CSTF2T, CSTF3, ELAVL1, ELAVL2, FIP1L1, FUS, HNRNPA0, HNRNPA1, HNRNPA2B1, HNRNPA3, HNRNPC, HNRNPD, HNRNPF, HNRNPH1, HNRNPH2, HNRNPK, HNRNPL, HNRNPM, HNRNPR, HNRNPU, HNRNPUL1, PABPN1, PAPOLA, PCBP1, PCBP2, PTBP1, RBMX, SRSF11, SRSF3, SRSF4, SRSF5, SRSF9, SYMPK, WDR33.